Transcription factor Maf (gene MAF, UniProt O75444, HMDBP13587); also called Proto-oncogene c-Maf, V-maf musculoaponeurotic fibrosarcoma oncogene homolog

Organism: Homo sapiens
Specific function: Acts as a transcriptional activator or repressor. Involved in embryonic lens fiber cell development. Recruits the transcriptional coactivators CREBBP and/or EP300 to crystallin promoters leading to up-regulation of crystallin gene during lens fiber cell differentiation. Activates the expression of IL4 in T helper 2 (Th2) cells. Increases T-cell susceptibility to apoptosis by interacting with MYB and decreasing BCL2 expression. Together with PAX6, transactivates strongly the glucagon gene promoter through the G1 element. Activates transcription of the CD13 proximal promoter in endothelial cells. Represses transcription of the CD13 promoter in early stages of myelopoiesis by affecting the ETS1 and MYB cooperative interaction. Involved in the initial chondrocyte terminal differentiation and the disappearance of hypertrophic chondrocytes during endochondral bone development. Binds to the sequence 5'-[GT]G[GC]N[GT]NCTCAGNN-3' in the L7 promoter. Binds to the T-MARE (Maf response element) sites of lens-specific alpha- and beta-crystallin gene promoters. Binds element G1 on the glucagon promoter. Binds an AT-rich region adjacent to the TGC motif (atypical Maf response element) in the CD13 proximal promoter in endothelial cells (By similarity). When overexpressed, represses anti-oxidant response element (ARE)-mediated transcription. Involved either as an oncogene or as a tumor suppressor, depending on the cell context. Binds to the ARE sites of detoxifying enzyme gene promoters.
Domains: bZIP_Maf (PF03131), Maf_N (PF08383)

Pathways:
Inflammatory bowel disease (map05321); Th1 and Th2 cell differentiation (map04658); Transcriptional misregulation in cancer (map05202)

Associated metabolites:
Glucagon

Gene Ontology:
Biological process: lens fiber cell differentiation; cell development; inner ear development; regulation of transcription from RNA polymerase II promoter; regulation of chondrocyte differentiation; negative regulation of transcription from RNA polymerase II promoter; transcription from RNA polymerase II promoter; positive regulation of gene expression
Cellular component: cytoplasm; chromatin; nucleus
Molecular function: sequence-specific double-stranded DNA binding; DNA-binding transcription activator activity, RNA polymerase II-specific; DNA-binding transcription factor activity, RNA polymerase II-specific; RNA polymerase II core promoter proximal region sequence-specific DNA binding

References:
PMID 15489334, PMID 15616553, PMID 28112733, PMID 25755297, PMID 9616139, PMID 12149651, PMID 14998494, PMID 15007382, PMID 17875808, PMID 16247450, PMID 17897790, PMID 24664492, PMID 25865493, PMID 19143053, PMID 11772997, PMID 16470690